# Aqp4-Slc1a2 complex
Organism: Rattus norvegicus
Source: CORUM 5.0

Subunits:
1. Aqp4
2. Slc1a2